Organism: Serratia proteamaculans (strain 568)

Member: Glycerol-3-phosphate dehydrogenase [NAD(P)+], gene gpsA (Spro_4815), UniProt A8GLB8, EC 1.1.1.94
  dihydroxyacetone phosphate + NADH + H(+) => sn-glycerol 3-phosphate + NAD(+) [RHEA:11092]
  dihydroxyacetone phosphate + NADPH + H(+) => sn-glycerol 3-phosphate + NADP(+) [RHEA:11096]
  Location: Cytoplasm
  Evidence for the pathway: by sequence model

Pathway: glycerophospholipid metabolism (membrane lipid metabolism) in Serratia proteamaculans (strain 568).
